Possible Homo sapiens genes, matched automatically to the figure's text: MSN, CRBN, IL6, CD86, CD80, IL1B

Caption: Schematic of carbon dots in anticancer immunotherapy. This figure illustrates the diverse effects of carbon dots (CDs) in anticancer immunotherapy: CD-RTB promotes macrophage proliferation and enhances the release of nitric oxide (NO), interleukin-6 (IL-6), and tumor necrosis factor-alpha (TNF-α); CD-Al acts as an immunostimulant, activating macrophages to produce TNF-α and interleukin-1 beta (IL-1β); CD-MSN enhances the activation of natural killer (NK) cells and macrophages, adding value to their immune functions; CD-OVA boosts the expression of co-stimulatory molecules CD80 and CD86 on dendritic cells (DCs), increases TNF-α production, and significantly stimulates splenocyte proliferation and interferon gamma (IFN-γ) production; CD-MAN efficiently captures danger signals and transmits them to DC cells, thereby enhancing the immune response of antigen-presenting cells (APCs); CDTAC promotes DC maturation by inducing PD-L1 downregulation or activating the STING signaling pathway, resulting in increased secretion of TNF-α, IFN-γ, and IL-6; Ce6-IDCD maintains stable morphology and size at physiological pH and releases Ce6 at tumor pH, facilitating reactive oxygen species (ROS)-induced photodynamic therapy (PDT) mediated apoptosis, necrotic signaling, and an increase in CD8+ T cells, NK cells, and DC cells
Paper: Application of Carbon Nanomaterials to Enhancing Tumor Immunotherapy: Current Advances and Prospects. Yun Li, et al. Int J Nanomedicine. 2024;19(NA). PMC11524014, F3
Pathway figure: Carbon dots in anticancer immunotherapy
